SynGO synapse annotation of Psenen
Organism: Rattus norvegicus
Type: Gene Ontology causal activity model
Rationale: Pen-2 is a subunit of gamma secretase a heteroligomeric enzyme made up of at leat 4 membrane subunits: The catalytic subunit Presenilin 1 (or Presenilin 2) associated with nicastrin, Pen-2 and Aph-1. The paper uses density centrifugation (Fig 1) and subcellular fractionation (Fig 2 and Fig 4) to show the subunits distribute with each other evidencing a functional gamma secretase. This synaptic localised gamma secretase distribute to pre, post and synaptic vesicle membranes as evidenced by well characterized synaptic markers. This is consistent with localization but not selective enrichment in the synaptic sub-compartment. 27/10/2017 Pim - The data on Golgi and Rab5-positive endosome localization is not included since no synaptic context is shown for these compartments in this figure. - Although the biochemical fractionation does not go beyond 'synaptic membrane', the authors claim in Fig.6 that "The neurons showed extensive co-localization of γ-secretase and the pre-synaptic marker synapsin (Figure 6D), whereas the co-localization with the post-synaptic marker PSD-95 was rare (Figure 6E)." Together with the expert-disputed localization to SVs we chose the more specific term 'presynaptic plasma membrane'. - Based on the known transmembrane topology of the protein, the "integral component of ... membrane" term was chosen.. Experimental description: Materials and methods: Male Sprague Dawley rats were sacrificed....
Gene products: Psenen

Annotated activities:
1. activity of Psenen [cell fractionation, immunodetection assay, qualitative western immunoblotting: PMID 20126630]
   occurs in: presynaptic membrane (part of brain) [PMID 20126630]